Dysregulation, ACE2 expression and activity leads to Gut microbiota, alteration
Key event relationship 2532, AOP-Wiki
Upstream event: Dysregulation, ACE2 expression and activity
Downstream event: Gut microbiota, alteration

Part of:
- Binding of S-protein to ACE2 in enterocytes induces ACE2 dysregulation leading to gut dysbiosis (AOP 428)